Regulon: PMI3555 regulon
Organism: Photorhabdus luminescens subsp. laumondii TTO1
Source: RegPrecise 3
Regulator type: Transcription factor
Size: 7 genes in 2 operons
Method: comparative genomics reconstruction; positions are relative to the first gene's start codon
Regulator family: GntR/Others
Regulator locus tag: plu4300
Regulog: PMI3555 - Enterobacteriales

Regulated operons:
- PMI3555. Sites: CATCGTTGGATAATT at -228 (score 4); TATTGTTGAACAATA at -185 (score 4.6). Genes: PMI3555 (plu4300): Transcriptional regulator, GntR family.
- COG3819-COG3817-pcp-COG1540-alhAB-alhC. Sites: TATTGTTCAACAATA at -291 (score 4.6); AATTATCCAACGATG at -248 (score 4). Genes: COG3819 (plu4301): integral membrane protein; COG3817 (plu4302): integral membrane protein; pcp (plu4303): Pyrrolidone-carboxylate peptidase (EC 3.4.19.3); COG1540 (plu4304): Uncharacterized proteins, homologs of lactam utilization protein B; alhAB (plu4305): Putative allophanate hydrolase 2, subunits 1 and 2 fusion (EC 3.5.1.54); alhC (plu4306): Urea carboxylase (EC 6.3.4.6).
